TSACC (chromosome 1 open reading frame 182)
Signalling relations curated in SPIKE. Organism: Homo sapiens.

- Interacts with: DTNB (Y2H) [PMID 17145710]